Type: protein
Organism: Homo sapiens

Curated causal relations that act on it:
- CDK2 (Cyclin-dependent kinase 2) up-regulates the activity of [this protein] by phosphorylation.
  Evidence (PMID 28655764; Homo sapiens): CDK2 promotes phosphorylation of [this protein] at the same Ser 660-663 residues that become phosphorylated downstream of combined PI3K and MAPK pathway activity.
- Ub:E2 (complex: E2 conjugating enzyme, Ubiquitin) up-regulates the activity of [this protein] by ubiquitination.
  Evidence (PMID 34199813; Homo sapiens): The ubiquitination process is mediated sequentially by three classes of enzymes consisting of a Ub-activating enzyme E1, a Ub-conjugating enzyme E2, and a Ub ligase E3. Ub is first activated by E1 in an adenosine 5′-triphosphate (ATP)-dependent manner t

Regulated entity: RNF157
Identifier: Q96PX1
Protein name: E3 ubiquitin ligase RNF157